Pathway figure: Proposed model showing the interactions of Nm23-H1 with cellular pathways
Paper: Protein–protein interactions: a mechanism regulating the anti-metastatic properties of Nm23-H1. Natascia Marino, et al. Naunyn Schmiedebergs Arch Pharmacol. 2011 Oct;384(4-5):351-362. PMC6545597, Fig. 1
Text mining of the figure suggests these Homo sapiens genes: CDC42, RHO, OBI1

Caption: A proposed model showing the interactions of Nm23-H1 with cellular pathways. The depicted tumor cell is polarized and moving upwards in response to a chemoattractant, while still maintaining a cell–cell interaction to a stromal cell below it. a The leading edge of the cell showing a representation of the focal adhesion structure, including pathways involved in cell motility that could be modulated by Nm23-H1 as shown in b. The leading edge is driven by actin polymerization-mediated protrusions that point in the direction of cell movement. The JNK, Rho, and Map kinase pathways are involved in cell signaling inducing motility towards an external stimulus. b Depiction of the trailing edge of the cell showing a link between Nm23-H1 anti-motility properties and the regulatory effect on its described binding partners. Motility-associated pathways can be inhibited by the interaction of their constituents to Nm23-H1. The binding of Nm23-H1 to Dbl1 can modulate the Rho pathway, while Tiam1 binding can inhibit JNK and association with Ksr1 can regulate the Map kinase pathway. Nm23-H2 can interact with Icap-1α inhibiting its association with the FAK complex. c Cell–cell interaction between the polarized cell and another nearby stromal cell. Nm23-H1 can bind to Vimentin, leading to a localized thickening of the intermediate filaments. In addition, it can bind to the Plakoglobin complex in the area of cell–cell contact
